Regulon: SdaR regulon
Species: Clostridium beijerincki NCIMB 8052
Database: RegPrecise 3
Biological process: Glycerate utilization
Effector: D-glycerate
Regulator family: SdaR
Regulator locus tag: Cbei_4476
Regulog: SdaR - Clostridia-1
Regulator type: Transcription factor
Regulation mode: activator
Size: 2 genes in 1 operons
Method: comparative genomics reconstruction; positions are relative to the first gene's start codon

Regulated operons:
- grtP-garK. Site: TATTGTTCAAATACACAAAA at -152 (score 6.4). Genes: grtP (Cbei_4480): D-glycerate transporter, GntP family; garK (Cbei_4479): Glycerate kinase (EC 2.7.1.31).
